Selenocysteinyl-tRNA(Sec) biosynthesis in Vibrio atlanticus (strain LGP32) (Vibrio splendidus (strain Mel32))

Class: Aminoacyl-tRNA biosynthesis

Sub-pathway: L-seryl-tRNA(Sec) from L-serine and tRNA(Sec)
Step 1 of 1: Serine--tRNA ligase, gene serS (VS_2043), UniProt B7VH19, EC 6.1.1.11
  tRNA(Ser) + L-serine + ATP = L-seryl-tRNA(Ser) + AMP + diphosphate + H(+) [RHEA:12292]
  tRNA(Sec) + L-serine + ATP = L-seryl-tRNA(Sec) + AMP + diphosphate + H(+) [RHEA:42580]
  Location: Cytoplasm
  Function: Catalyzes the attachment of serine to tRNA(Ser). Is also able to aminoacylate tRNA(Sec) with serine, to form the misacylated tRNA L-seryl-tRNA(Sec), which will be further converted into selenocysteinyl-tRNA(Sec).
  Evidence for the pathway: by sequence model
